MNXR153847: 2 acyl acyl carrier protein glycerophospho glycerol acyltransferase n C160

Reaction: 2-hexadecanoyl-sn-glycero-3-phospho-(1'-sn-glycerol) (MNXM34740) + palmitoyl-[acyl-carrier protein] (MNXM728536) = dipalmitoyl phosphatidylglycerol (MNXM734041) + acyl carrier protein
Not balanced or not checked.
Compounds:
- 2-hexadecanoyl-sn-glycero-3-phospho-(1'-sn-glycerol) (MNXM34740; slm:000046415), C22H44O9P, charge -1, SMILES CCCCCCCCCCCCCCCC(=O)O[C@H](CO)COP(=O)([O-])OC[C@@H](O)CO
- palmitoyl-[acyl-carrier protein] (MNXM728536; chebi:5697), C16H31OS*, charge 0, SMILES [*]SC(=O)CCCCCCCCCCCCCCC
- dipalmitoyl phosphatidylglycerol (MNXM734041; chebi:60724), C38H75O10P, charge 0, SMILES CCCCCCCCCCCCCCCC(=O)OCC(COP(=O)(O)OCC(O)CO)OC(=O)CCCCCCCCCCCCCCC
- acyl carrier protein (named as in the source reaction)

The same reaction in each source database:
- BiGG 2AACLPGT160 (2 acyl acyl carrier protein glycerophospho glycerol acyltransferase n C160): Acyl carrier protein + Phosphatidylglycerol (dihexadecanoyl, n-C16:0) = 2-Acyl-sn-glycero-3-phosphoglycerol (n-C16:0) + Palmitoyl-ACP (n-C16:0ACP)
